Ortholog: Na+-transporting NADH:ubiquinone oxidoreductase subunit A
KEGG ortholog K00346
Symbol: nqrA
EC: 7.2.1.1

[Functional classification]
- KEGG Orthology (KO) > Not Included in Pathway or Brite > Unclassified: metabolism > Enzymes with EC numbers
- Enzymes > 7. Translocases > 7.2  Catalysing the translocation of inorganic cations > 7.2.1  Linked to oxidoreductase reactions > 7.2.1.1  NADH:ubiquinone reductase (Na+-transporting)

[Genes in model organisms]
- Pseudomonas aeruginosa PAO1: nqrA

[Cross-references]
- COG: COG1726
- GO: 0008137
- TC: 3.D.5.1

[References]
- Nakayama Y et al. Identification of six subunits constituting Na+-translocating NADH-quinone reductase from the marine Vibrio alginolyticus. FEBS Lett 422:240-2 (1998) PMID:9490015
